Organism: Homo sapiens

Regulation collected from pathway and interaction resources:
1. GPR37 (Prosaposin receptor GPR37) acts on [this gene product] [Cellinker; PMID 28298427]
2. AR (Androgen receptor) regulates transcription of [this gene product] [HTRIdb; PMID 20610535]
3. ESR1 (Estrogen receptor) regulates transcription of [this gene product] [HTRIdb; PMID 18414489]

Intercellular roles and location: adhesion, cell adhesion, intracellular, plasma membrane, transmembrane

Target: YIF1B
Identifier: Q5BJH7
Protein name: Protein YIF1B